# L-Tryptophan
Organism: Homo sapiens

Receptors in cell-cell communication lists:
- CASR (Extracellular calcium-sensing receptor): listed by MEBOCOST, MetaLinksDB; metabolite receptor; metabolite activation; metabolite inhibition
- GPR139 (Probable G protein-coupled receptor 139): listed by MEBOCOST, MetaLinksDB; metabolite receptor; metabolite activation
- CHRM1 (Muscarinic acetylcholine receptor M1): listed by MetaLinksDB; metabolite binding; score 800
- CHRM4 (Muscarinic acetylcholine receptor M4): listed by MetaLinksDB; metabolite binding; score 800
- GPR142 (G protein-coupled receptor 142): listed by MEBOCOST; metabolite receptor; PMID 27322810
- SLC16A10 (Monocarboxylate transporter 10): listed by MEBOCOST; metabolite transporter
- SLC36A1 (Proton-coupled amino acid transporter 1): listed by MetaLinksDB; metabolite inhibition
- SLC36A4 (Neutral amino acid uniporter 4): listed by MEBOCOST; metabolite transporter